sesquiterpene synthase (AT5G44630, UniProt Q4KSH9)

Organism: Arabidopsis thaliana
Cofactors: Magnesium
EC: 4.2.3.47; 4.2.3.69; 4.2.3.78; 4.2.3.79

Reactions catalysed
Farnesyl pyrophosphate => (E)-β-Farnesene + Pyrophosphate

Function
Sesquiterpene synthase is an enzyme in the cytosol that catalyzes many reactions including a reaction in the farnesene biosynthesis pathway whereby farnesyl diphosphate is converted into (E)-beta-farnesene. It requires a magnesium or manganese ion as a cofactor.